Organism: Danio rerio (Zebrafish) (Brachydanio rerio)

Member: Lysophosphatidylcholine acyltransferase 1, gene lpcat1, UniProt Q1LWG4, EC 2.3.1.23, 2.3.1.51, 2.3.1.25, 2.3.1.67
  a 1-acyl-sn-glycero-3-phosphocholine + an acyl-CoA = a 1,2-diacyl-sn-glycero-3-phosphocholine + CoA [RHEA:12937]
  a 1-O-alkyl-sn-glycero-3-phosphocholine + acetyl-CoA = a 1-O-alkyl-2-acetyl-sn-glycero-3-phosphocholine + CoA [RHEA:18461]
  a 1-acyl-sn-glycero-3-phosphate + an acyl-CoA = a 1,2-diacyl-sn-glycero-3-phosphate + CoA [RHEA:19709]
  a 1-O-(1Z-alkenyl)-sn-glycero-3-phosphocholine + an acyl-CoA = a 1-O-(1Z-alkenyl)-2-acyl-sn-glycero-3-phosphocholine + CoA [RHEA:10344]
  1-acyl-sn-glycero-3-phospho-(1'-sn-glycerol) + an acyl-CoA => a 1,2-diacyl-sn-glycero-3-phospho-(1'-sn-glycerol) + CoA [RHEA:33203]
  1-hexadecanoyl-sn-glycero-3-phosphocholine + hexadecanoyl-CoA => 1,2-dihexadecanoyl-sn-glycero-3-phosphocholine + CoA [RHEA:35983]
  1-O-hexadecyl-sn-glycero-3-phosphocholine + hexadecanoyl-CoA => 1-O-hexadecyl-2-hexadecanoyl-sn-glycero-3-phosphocholine + CoA [RHEA:37811]
  a 1-O-(1Z-alkenyl)-sn-glycero-3-phosphocholine + hexadecanoyl-CoA => 1-O-(1Z)-alkenyl-2-hexadecanoyl-sn-glycero-3-phosphocholine + CoA [RHEA:37819]
  1-hexadecanoyl-sn-glycero-3-phospho-(1'-sn-glycerol) + hexadecanoyl-CoA => 1,2-dihexadecanoyl-sn-glycero-3-phospho-(1'-sn-glycerol) + CoA [RHEA:35851]
  1-dodecanoyl-sn-glycero-3-phosphocholine + hexadecanoyl-CoA => 1-dodecanoyl-2-hexadecanoyl-sn-glycero-3-phosphocholine + CoA [RHEA:37511]
  1-tetradecanoyl-sn-glycero-3-phosphocholine + hexadecanoyl-CoA => 1-tetradecanoyl-2-hexadecanoyl-sn-glycero-3-phosphocholine + CoA [RHEA:37655]
  1-O-octadecyl-sn-glycero-3-phosphocholine + hexadecanoyl-CoA => 1-O-octadecyl-2-hexadecanoyl-sn-glycero-3-phosphocholine + CoA [RHEA:37839]
  1-octadecanoyl-sn-glycero-3-phosphocholine + hexadecanoyl-CoA => 1-octadecanoyl-2-hexadecanoyl-sn-glycero-3-phosphocholine + CoA [RHEA:37527]
  1-(9Z-octadecenoyl)-sn-glycero-3-phosphocholine + hexadecanoyl-CoA => 1-(9Z-octadecenoyl)-2-hexadecanoyl-sn-glycero-3-phosphocholine + CoA [RHEA:37383]
  1-eicosanoyl-sn-glycero-3-phosphocholine + hexadecanoyl-CoA => 1-eicosanoyl-2-hexadecanoyl-sn-glycero-3-phosphocholine + CoA [RHEA:37843]
  hexanoyl-CoA + 1-hexadecanoyl-sn-glycero-3-phosphocholine => 1-hexadecanoyl-2-hexanoyl-sn-glycero-3-phosphocholine + CoA [RHEA:37855]
  octanoyl-CoA + 1-hexadecanoyl-sn-glycero-3-phosphocholine => 1-hexadecanoyl-2-octanoyl-sn-glycero-3-phosphocholine + CoA [RHEA:37859]
  decanoyl-CoA + 1-hexadecanoyl-sn-glycero-3-phosphocholine => 1-hexadecanoyl-2-decanoyl-sn-glycero-3-phosphocholine + CoA [RHEA:37863]
  dodecanoyl-CoA + 1-hexadecanoyl-sn-glycero-3-phosphocholine => 1-hexadecanoyl-2-dodecanoyl-sn-glycero-3-phosphocholine + CoA [RHEA:37515]
  tetradecanoyl-CoA + 1-hexadecanoyl-sn-glycero-3-phosphocholine => 1-hexadecanoyl-2-tetradecanoyl-sn-glycero-3-phosphocholine + CoA [RHEA:37867]
  1-hexadecanoyl-sn-glycero-3-phosphocholine + (9Z)-octadecenoyl-CoA => 1-hexadecanoyl-2-(9Z-octadecenoyl)-sn-glycero-3-phosphocholine + CoA [RHEA:35991]
  (9Z,12Z)-octadecadienoyl-CoA + 1-hexadecanoyl-sn-glycero-3-phosphocholine => 1-hexadecanoyl-2-(9Z,12Z-octadecadienoyl)-sn-glycero-3-phosphocholine + CoA [RHEA:35995]
  (4Z,7Z,10Z,13Z,16Z,19Z)-docosahexaenoyl-CoA + 1-hexadecanoyl-sn-glycero-3-phosphocholine => 1-hexadecanoyl-2-(4Z,7Z,10Z,13Z,16Z,19Z-docosahexaenoyl)-sn-glycero-3-phosphocholine + CoA [RHEA:37475]
  1-hexadecanoyl-sn-glycero-3-phosphocholine + acetyl-CoA => 1-hexadecanoyl-2-acetyl-sn-glycero-3-phosphocholine + CoA [RHEA:37703]
  eicosanoyl-CoA + 1-hexadecanoyl-sn-glycero-3-phosphocholine => 1-hexadecanoyl-2-eicosanoyl-sn-glycero-3-phosphocholine + CoA [RHEA:43264]
  1-O-hexadecyl-sn-glycero-3-phosphocholine + acetyl-CoA => 1-O-hexadecyl-2-acetyl-sn-glycero-3-phosphocholine + CoA [RHEA:37719]
  a 1-acyl-sn-glycero-3-phosphocholine + hexadecanoyl-CoA => 1-acyl-2-hexadecanoyl-sn-glycero-3-phosphocholine + CoA [RHEA:37803]
  a 1-acyl-sn-glycero-3-phosphate + hexadecanoyl-CoA => 1-acyl-2-hexadecanoyl-sn-glycero-3-phosphate + CoA [RHEA:33315]
  1-acyl-sn-glycero-3-phospho-(1'-sn-glycerol) + hexadecanoyl-CoA => 1-acyl-2-hexadecanoyl-sn-glycero-3-phospho-(1'-sn-glycerol) + CoA [RHEA:37807]
  Location: Endoplasmic reticulum membrane; Single-pass type II membrane protein. Golgi apparatus membrane; Single-pass type II membrane protein. Cell membrane; Single-pass type II membrane protein. Lipid droplet
Member: Lysophosphatidylcholine acyltransferase 2, gene lpcat2, UniProt Q502J0, EC 2.3.1.23, 2.3.1.51, 2.3.1.25, 2.3.1.67
  a 1-acyl-sn-glycero-3-phosphocholine + an acyl-CoA = a 1,2-diacyl-sn-glycero-3-phosphocholine + CoA [RHEA:12937]
  a 1-O-alkyl-sn-glycero-3-phosphocholine + acetyl-CoA = a 1-O-alkyl-2-acetyl-sn-glycero-3-phosphocholine + CoA [RHEA:18461]
  a 1-acyl-sn-glycero-3-phosphate + an acyl-CoA = a 1,2-diacyl-sn-glycero-3-phosphate + CoA [RHEA:19709]
  a 1-O-(1Z-alkenyl)-sn-glycero-3-phosphocholine + an acyl-CoA = a 1-O-(1Z-alkenyl)-2-acyl-sn-glycero-3-phosphocholine + CoA [RHEA:10344]
  1-hexadecanoyl-sn-glycero-3-phosphate + (9Z)-octadecenoyl-CoA => 1-hexadecanoyl-2-(9Z-octadecenoyl)-sn-glycero-3-phosphate + CoA [RHEA:33187]
  1-(9Z-octadecenoyl)-sn-glycero-3-phosphate + (9Z)-octadecenoyl-CoA => 1,2-di-(9Z-octadecenoyl)-sn-glycero-3-phosphate + CoA [RHEA:37131]
  1-(9Z-octadecenoyl)-sn-glycero-3-phosphate + hexadecanoyl-CoA => 1-(9Z)-octadecenoyl-2-hexadecanoyl-sn-glycero-3-phosphate + CoA [RHEA:37143]
  1-heptadecanoyl-sn-glycero-3-phosphate + (9Z)-octadecenoyl-CoA => 1-heptadecanoyl-2-(9Z)-octadecenoyl-sn-glycero-3-phosphate + CoA [RHEA:37151]
  1-octadecanoyl-sn-glycero-3-phosphate + (9Z)-octadecenoyl-CoA => 1-octadecanoyl-2-(9Z-octadecenoyl)-sn-glycero-3-phosphate + CoA [RHEA:37163]
  heptadecanoyl-CoA + 1-(9Z-octadecenoyl)-sn-glycero-3-phosphate => 1-(9Z)-octadecenoyl-2-heptadecanoyl-sn-glycero-3-phosphate + CoA [RHEA:37155]
  1-(9Z-octadecenoyl)-sn-glycero-3-phosphate + (9Z,12Z)-octadecadienoyl-CoA => 1-(9Z)-octadecenoyl-2-(9Z,12Z)-octadecadienoyl-sn-glycero-3-phosphate + CoA [RHEA:37159]
  1-(9Z-octadecenoyl)-sn-glycero-3-phosphate + tetradecanoyl-CoA => 1-(9Z)-octadecenoyl-2-tetradecanoyl-sn-glycero-3-phosphate + CoA [RHEA:37171]
  pentadecanoyl-CoA + 1-(9Z-octadecenoyl)-sn-glycero-3-phosphate => 1-(9Z)-octadecenoyl-2-pentadecanoyl-sn-glycero-3-phosphate + CoA [RHEA:37175]
  nonadecanoyl-CoA + 1-(9Z-octadecenoyl)-sn-glycero-3-phosphate => 1-(9Z)-octadecenoyl-2-nonadecanoyl-sn-glycero-3-phosphate + CoA [RHEA:37595]
  1-hexadecanoyl-sn-glycero-3-phosphocholine + (9Z)-octadecenoyl-CoA => 1-hexadecanoyl-2-(9Z-octadecenoyl)-sn-glycero-3-phosphocholine + CoA [RHEA:35991]
  1-O-hexadecyl-sn-glycero-3-phosphocholine + acetyl-CoA => 1-O-hexadecyl-2-acetyl-sn-glycero-3-phosphocholine + CoA [RHEA:37719]
  1-O-octadecyl-sn-glycero-3-phosphocholine + acetyl-CoA => 1-O-octadecyl-2-acetyl-sn-glycero-3-phosphocholine + CoA [RHEA:37699]
  1-hexadecanoyl-sn-glycero-3-phosphocholine + acetyl-CoA => 1-hexadecanoyl-2-acetyl-sn-glycero-3-phosphocholine + CoA [RHEA:37703]
  1-octadecanoyl-sn-glycero-3-phosphocholine + acetyl-CoA => 1-octadecanoyl-2-acetyl-sn-glycero-3-phosphocholine + CoA [RHEA:37707]
  a 1-O-(1Z-alkenyl)-sn-glycero-3-phosphocholine + acetyl-CoA => 1-O-(1Z)-alkenyl-2-acetyl-sn-glycero-3-phosphocholine + CoA [RHEA:37711]
  1-O-octadecyl-sn-glycero-3-phosphocholine + (5Z,8Z,11Z,14Z)-eicosatetraenoyl-CoA => 1-O-octadecyl-2-(5Z,8Z,11Z,14Z)-eicosatetraenoyl-sn-glycero-3-phosphocholine + CoA [RHEA:37747]
  Location: Endoplasmic reticulum membrane; Single-pass type II membrane protein. Golgi apparatus membrane; Single-pass type II membrane protein. Cell membrane; Single-pass type II membrane protein. Lipid droplet
  Function: Exhibits both acyltransferase and acetyltransferase activities (By similarity). Activity is calcium-dependent (By similarity). Catalyzes the conversion of lysophosphatidylcholine (1-acyl-sn-glycero-3-phosphocholine or LPC) into phosphatidylcholine (1,2-diacyl-sn-glycero-3-phosphocholine or PC) (By similarity). Catalyzes the conversion 1-acyl-sn-glycerol-3-phosphate (lysophosphatidic acid or LPA) into 1,2-diacyl-sn-glycerol-3-phosphate (phosphatidic acid or PA) by incorporating an acyl moiety at the sn-2 position of the glycerol backbone (By similarity). Involved in platelet-activating factor (PAF) biosynthesis by catalyzing the conversion of the PAF precursor, 1-O-alkyl-sn-glycero-3-phosphocholine (lyso-PAF) into 1-O-alkyl-2-acetyl-sn-glycero-3-phosphocholine (PAF) (By similarity).
Member: Membrane-bound acylglycerophosphatidylinositol O-acyltransferase mboat7, gene mboat7, UniProt Q7SZQ0, EC 2.3.1.-
  a 1-acyl-sn-glycero-3-phospho-(1D-myo-inositol) + (5Z,8Z,11Z,14Z)-eicosatetraenoyl-CoA => a 1-acyl-2-(5Z,8Z,11Z,14Z-eicosatetraenoyl)-sn-glycero-3-phospho-(1D-myo-inositol) + CoA [RHEA:37015]
  (5Z,8Z,11Z,14Z)-eicosatetraenoyl-CoA + 1-hexadecanoyl-sn-glycero-3-phosphocholine => 1-hexadecanoyl-2-(5Z,8Z,11Z,14Z-eicosatetraenoyl)-sn-glycero-3-phosphocholine + CoA [RHEA:35999]
  a 1-acyl-sn-glycero-3-phospho-(1D-myo-inositol) + an acyl-CoA => a 1,2-diacyl-sn-glycero-3-phospho-(1D-myo-inositol) + CoA [RHEA:33195]
  1-octadecanoyl-sn-glycero-3-phospho-(1D-myo-inositol) + (5Z,8Z,11Z,14Z)-eicosatetraenoyl-CoA => 1-octadecanoyl-2-(5Z,8Z,11Z,14Z-eicosatetraenoyl)-sn-glycero-3-phospho-(1D-myo-inositol) + CoA [RHEA:36835]
  Location: Endoplasmic reticulum membrane; Multi-pass membrane protein
  Evidence for the pathway: by similarity

Pathway: phospholipid metabolism (lipid metabolism) in Danio rerio (Zebrafish) (Brachydanio rerio).
